Clodronic Acid
Mus musculus, Comparative Toxicogenomics Database, MeSH D004002

Clodronic Acid results in decreased expression of mRNA:
- Hmox1 (PMID 21690482)
- Muc2 (PMID 25187657)

Clodronic Acid results in increased expression of mRNA:
- Il1b, Tnf (PMID 25187657)

Interactions in context:
- Clodronic Acid inhibits the reaction [PTEN gene mutant form results in increased expression of CD68 mRNA] (PMID 27022031)
- Clodronic Acid inhibits the reaction [Streptozocin results in increased expression of CD80 protein] (PMID 15892581)
- Clodronic Acid inhibits the reaction [Streptozocin results in increased expression of CD86 protein] (PMID 15892581)
- Clodronic Acid inhibits the reaction [PTEN gene mutant form results in increased expression of COL1A1 mRNA] (PMID 27022031)
- Clodronic Acid inhibits the reaction [Acetaminophen results in increased expression of CXCR2 protein] (PMID 34724096)
- IL10 protein inhibits the reaction [Clodronic Acid inhibits the reaction [Acetaminophen results in increased expression of CXCR2 protein]] (PMID 34724096)
- Clodronic Acid inhibits the reaction [Acetaminophen results in increased expression of GPT protein] (PMID 38825056)
- Clodronic Acid inhibits the reaction [PTEN gene mutant form results in increased secretion of GPT protein] (PMID 27022031)
- Clodronic Acid promotes the reaction [Acetaminophen results in increased activity of GPT protein] (PMID 34724096)
- Clodronic Acid inhibits the reaction [Streptozocin results in increased expression of ICAM1 protein] (PMID 15892581)
- Clodronic Acid inhibits the reaction [Streptozocin results in increased expression of IFNG protein] (PMID 15892581)
- Clodronic Acid inhibits the reaction [lipopolysaccharide, Escherichia coli O111 B4 results in increased expression of IL10 protein] (PMID 32385136)
- Clodronic Acid inhibits the reaction [Alendronate results in increased expression of IL1B protein] (PMID 20804833)
- Clodronic Acid inhibits the reaction [PTEN gene mutant form results in increased expression of IL6 mRNA] (PMID 27022031)
- Clodronic Acid inhibits the reaction [PTEN gene mutant form results in increased expression of TGFB1 mRNA] (PMID 27022031)
- Clodronic Acid inhibits the reaction [PTEN gene mutant form results in increased expression of TIMP1 mRNA] (PMID 27022031)
- Clodronic Acid inhibits the reaction [PTEN gene mutant form results in increased expression of TNF mRNA] (PMID 27022031)

Effects on cell and tissue processes:
- Clodronic Acid results in increased apoptotic process, in Liver, Macrophages (PMID 8913344)
- Clodronic Acid results in decreased cell population proliferation, in Liver, Kupffer Cells (PMID 34724096)
- Clodronic Acid inhibits the reaction [[Acetaminophen affects glutathione metabolic process] which results in decreased abundance of Glutathione], in Liver (PMID 38825056)
- Clodronic Acid promotes the reaction [Acetaminophen results in increased necrotic cell death], in Hepatocytes (PMID 34724096)
- Clodronic Acid inhibits the reaction [[Acetaminophen results in increased reactive oxygen species metabolic process] which results in increased abundance of Reactive Oxygen Species], in Spleen (PMID 38825056)
- Clodronic Acid results in decreased response to paracetamol, in Liver (PMID 38825056)
- Clodronic Acid results in decreased response to paracetamol, in Spleen (PMID 38825056)
- Clodronic Acid results in decreased response to paracetamol, in Erythrocytes (PMID 38825056)
